Relations of Homo sapiens lactose 6'-phosphate in Recon X, through Pathway Commons
The pairs below are inferred automatically from reactions and complexes. Any citations are for those, not for the pair itself.

lactose 6'-phosphate is produced from lactose [PMID 3109378].
lactose 6'-phosphate is used to produce lactose [PMID 3109378].